Possible Homo sapiens genes, matched automatically to the figure's text: SFN, MT-CO2, TNF

Caption: Molecular targets in NFκB pathway modulated by PEITC and SFN. Inactivation of NFκB by PEITC and SFN is considered as one important chemopreventive mechanism. NFκB is normally sequestrated by IκB which is subjected to phosphorylation by IκK. Phosphorylation of IκB by IκK increases degradation of IκB and, therefore, increases nuclear translocation of NFκB. Both PEITC and SFN have been shown to inhibit activation of NFκB through inhibiting IκK. In addition, SFN have been shown to decrease DNA binding ability of NFκB
Paper: Molecular Targets of Dietary Phenethyl Isothiocyanate and Sulforaphane for Cancer Chemoprevention. Ka Lung Cheung, et al. AAPS J. 2010 Mar;12(1):87-97. PMC2811646, F4
Pathway figure: Molecular targets in NFKB pathway modulated by PEITC and SFN
